Enzyme: 23S rRNA pseudouridine2604 synthase
EC 5.4.99.21
Class: Isomerases > Intramolecular transferases > Transferring other groups
Systematic name: 23S rRNA-uridine2604 uracil mutase
Also called: RluF; YjbC

[Reaction]
- 23S rRNA uridine2604 = 23S rRNA pseudouridine2604

[Substrates]
- 23S rRNA uridine2604

[Products]
- 23S rRNA pseudouridine2604

[Comment]
- The enzyme is not completely specific for uridine2604 and can, to a small extent, also react with uridine2605 [1].

[Orthologs]
- 23S rRNA pseudouridine2604 synthase (rluF, K06182): E. coli rluF

[History]
- EC 5.4.99.21 created 2011

[References]
- Del Campo M et al. Identification and site of action of the remaining four putative pseudouridine synthases in Escherichia coli. RNA 7:1603-15 (2001) PMID:11720289
- Alian A et al. Crystal structure of an RluF-RNA complex: a base-pair rearrangement is the key to selectivity of RluF for U2604 of the ribosome. J Mol Biol 388:785-800 (2009) PMID:19298824
- Sunita S et al. Domain organization and crystal structure of the catalytic domain of E.coli RluF, a pseudouridine synthase that acts on 23S rRNA. J Mol Biol 359:998-1009 (2006) PMID:16712869
